Category: transporter
Organism: Homo sapiens
Source: scConnect, type

Members (552):
- ABCA1, ABCA10, ABCA12, ABCA13, ABCA2, ABCA3, ABCA4, ABCA5, ABCA6, ABCA7, ABCA8, ABCA9, ABCB1, ABCB10, ABCB11, ABCB4, ABCB5, ABCB6, ABCB7, ABCB8, ABCB9, ABCC1, ABCC10, ABCC11, ABCC12, ABCC2, ABCC3, ABCC4, ABCC5, ABCC6, ABCC8, ABCC9, ABCD1, ABCD2, ABCD3, ABCG1, ABCG2, ABCG4, ABCG5, ABCG8, ANKH, ATP10A, ATP10B, ATP10D, ATP11A, ATP11B, ATP11C, ATP12A, ATP13A1, ATP13A2
- ATP13A3, ATP13A4, ATP13A5, ATP1A1, ATP1A2, ATP1A3, ATP1A4, ATP1B1, ATP1B2, ATP1B3, ATP2A1, ATP2A2, ATP2A3, ATP2B1, ATP2B2, ATP2B3, ATP2B4, ATP2C1, ATP2C2, ATP4A, ATP4B, ATP5F1A, ATP5F1B, ATP5F1C, ATP5F1D, ATP5F1E, ATP5ME, ATP5MF, ATP5MGL, ATP5PB, ATP5PD, ATP5PF, ATP6V0A1, ATP6V0A2, ATP6V0A4, ATP6V0B, ATP6V0C, ATP6V0D1, ATP6V0D2, ATP6V0E1, ATP6V0E2, ATP6V1A, ATP6V1B1, ATP6V1B2, ATP6V1C1, ATP6V1C2, ATP6V1D, ATP6V1E1, ATP6V1E2, ATP6V1F
- ATP6V1G1, ATP6V1G2, ATP6V1G3, ATP6V1H, ATP7A, ATP7B, ATP8A1, ATP8A2, ATP8B1, ATP8B2, ATP8B3, ATP8B4, ATP9A, ATP9B, CTNS, EPB41, FLVCR1, FLVCR2, FXYD1, FXYD2, FXYD3, LETM1, LETM2, LETMD1, MAGT1, MFSD2A, MFSD2B, MFSD4A, MFSD4B, MFSD5, MPC1, MPC1L, MPC2, MPDU1, MT-ATP6, MT-ATP8, MTCH1, MTCH2, NIPA1, NIPA2, NIPAL1, NIPAL2, NIPAL3, NIPAL4, NPC1, NPC1L1, NPTN, PDZD11, RHAG, RHBG
- RHCG, SFXN1, SFXN2, SFXN3, SFXN5, SLC10A1, SLC10A2, SLC10A3, SLC10A4, SLC10A5, SLC10A6, SLC10A7, SLC11A1, SLC11A2, SLC12A1, SLC12A2, SLC12A3, SLC12A4, SLC12A5, SLC12A6, SLC12A7, SLC12A8, SLC12A9, SLC13A1, SLC13A2, SLC13A3, SLC13A4, SLC13A5, SLC14A1, SLC14A2, SLC15A1, SLC15A2, SLC15A3, SLC15A4, SLC16A1, SLC16A10, SLC16A11, SLC16A12, SLC16A13, SLC16A14, SLC16A2, SLC16A3, SLC16A4, SLC16A5, SLC16A6, SLC16A7, SLC16A8, SLC16A9, SLC17A1, SLC17A2
- SLC17A3, SLC17A4, SLC17A5, SLC17A6, SLC17A7, SLC17A8, SLC17A9, SLC18A1, SLC18A2, SLC18A3, SLC18B1, SLC19A1, SLC19A2, SLC19A3, SLC1A1, SLC1A2, SLC1A3, SLC1A4, SLC1A5, SLC1A6, SLC1A7, SLC20A1, SLC20A2, SLC22A1, SLC22A10, SLC22A11, SLC22A12, SLC22A13, SLC22A14, SLC22A15, SLC22A16, SLC22A17, SLC22A2, SLC22A20P, SLC22A23, SLC22A24, SLC22A25, SLC22A3, SLC22A31, SLC22A4, SLC22A5, SLC22A6, SLC22A7, SLC22A8, SLC22A9, SLC23A1, SLC23A2, SLC23A3, SLC24A1, SLC24A2
- SLC24A3, SLC24A4, SLC24A5, SLC25A1, SLC25A10, SLC25A11, SLC25A12, SLC25A13, SLC25A14, SLC25A15, SLC25A16, SLC25A17, SLC25A18, SLC25A19, SLC25A2, SLC25A20, SLC25A21, SLC25A22, SLC25A23, SLC25A24, SLC25A25, SLC25A26, SLC25A27, SLC25A28, SLC25A29, SLC25A3, SLC25A30, SLC25A31, SLC25A32, SLC25A33, SLC25A34, SLC25A35, SLC25A36, SLC25A37, SLC25A38, SLC25A39, SLC25A4, SLC25A40, SLC25A41, SLC25A42, SLC25A43, SLC25A44, SLC25A45, SLC25A46, SLC25A47, SLC25A48, SLC25A5, SLC25A51, SLC25A52, SLC25A53
- SLC25A6, SLC26A1, SLC26A10P, SLC26A11, SLC26A2, SLC26A3, SLC26A4, SLC26A5, SLC26A6, SLC26A7, SLC26A8, SLC26A9, SLC27A1, SLC27A2, SLC27A3, SLC27A4, SLC27A5, SLC27A6, SLC28A1, SLC28A2, SLC28A3, SLC29A1, SLC29A2, SLC29A3, SLC29A4, SLC2A1, SLC2A10, SLC2A11, SLC2A12, SLC2A13, SLC2A14, SLC2A2, SLC2A3, SLC2A4, SLC2A5, SLC2A6, SLC2A7, SLC2A8, SLC2A9, SLC30A1, SLC30A10, SLC30A2, SLC30A3, SLC30A4, SLC30A5, SLC30A6, SLC30A7, SLC30A8, SLC30A9, SLC31A1
- SLC31A2, SLC32A1, SLC33A1, SLC34A1, SLC34A2, SLC34A3, SLC35A1, SLC35A2, SLC35A3, SLC35A4, SLC35A5, SLC35B1, SLC35B2, SLC35B3, SLC35B4, SLC35C1, SLC35C2, SLC35D1, SLC35D2, SLC35D3, SLC35E1, SLC35E2A, SLC35E2B, SLC35E3, SLC35E4, SLC35F1, SLC35F2, SLC35F3, SLC35F4, SLC35F5, SLC35F6, SLC35G1, SLC35G2, SLC35G3, SLC35G4, SLC35G5, SLC35G6, SLC36A1, SLC36A2, SLC36A3, SLC36A4, SLC37A1, SLC37A2, SLC37A3, SLC37A4, SLC38A1, SLC38A10, SLC38A11, SLC38A2, SLC38A3
- SLC38A4, SLC38A5, SLC38A6, SLC38A7, SLC38A8, SLC38A9, SLC39A1, SLC39A10, SLC39A11, SLC39A12, SLC39A13, SLC39A14, SLC39A2, SLC39A3, SLC39A4, SLC39A5, SLC39A6, SLC39A7, SLC39A8, SLC39A9, SLC3A1, SLC3A2, SLC40A1, SLC41A1, SLC41A2, SLC41A3, SLC43A1, SLC43A2, SLC43A3, SLC44A1, SLC44A2, SLC44A3, SLC44A4, SLC44A5, SLC45A1, SLC45A2, SLC45A3, SLC45A4, SLC46A1, SLC46A2, SLC46A3, SLC47A1, SLC47A2, SLC48A1, SLC49A3, SLC49A4, SLC4A1, SLC4A10, SLC4A11, SLC4A2
- SLC4A3, SLC4A4, SLC4A5, SLC4A7, SLC4A8, SLC4A9, SLC50A1, SLC51A, SLC51B, SLC52A1, SLC52A2, SLC52A3, SLC5A1, SLC5A10, SLC5A11, SLC5A12, SLC5A2, SLC5A3, SLC5A4, SLC5A5, SLC5A6, SLC5A7, SLC5A8, SLC5A9, SLC66A1, SLC66A2, SLC66A3, SLC67A1, SLC6A1, SLC6A11, SLC6A12, SLC6A13, SLC6A14, SLC6A15, SLC6A16, SLC6A17, SLC6A18, SLC6A19, SLC6A2, SLC6A20, SLC6A3, SLC6A4, SLC6A5, SLC6A6, SLC6A7, SLC6A8, SLC6A9, SLC7A1, SLC7A10, SLC7A11
- SLC7A13, SLC7A14, SLC7A2, SLC7A3, SLC7A4, SLC7A5, SLC7A6, SLC7A7, SLC7A8, SLC7A9, SLC8A1, SLC8A2, SLC8A3, SLC8B1, SLC9A1, SLC9A2, SLC9A3, SLC9A4, SLC9A5, SLC9A6, SLC9A7, SLC9A8, SLC9A9, SLC9B1, SLC9B2, SLC9C1, SLC9C2, SLCO1A2, SLCO1B1, SLCO1B3, SLCO1C1, SLCO2A1, SLCO2B1, SLCO3A1, SLCO4A1, SLCO4C1, SLCO5A1, SLCO6A1, SPNS1, SPNS2, SPNS3, SV2A, TAP1, TAP2, TCIRG1, TMEM165, TMEM30A, TUSC3, UCP1, UCP2
- UCP3, XPR1